D-alanine biosynthesis in Sorangium cellulosum (strain So ce56) (Polyangium cellulosum (strain So ce56))

Class: Amino-acid biosynthesis

Sub-pathway: D-alanine from L-alanine
Step 1 of 1: Alanine racemase, gene alr (sce7251), UniProt A9ESU7, EC 5.1.1.1
  L-alanine = D-alanine [RHEA:20249]
  Cofactors: pyridoxal 5'-phosphate
  Evidence for the pathway: by sequence model
